# AnsR regulon

Organism: Arthrobacter sp. FB24
Source: RegPrecise 3
Regulator type: Transcription factor
Size: 6 genes in 2 operons
Method: comparative genomics reconstruction; positions are relative to the first gene's start codon

Regulated operons:
- ansR-ansA-aspA-ansP. Site: ACCTGTCAGACAGCC at 4 (score 5.7). Genes: ansR (Arth_3974): L-asparagine operon repressor, GntR family; ansA (Arth_3975): L-asparaginase (EC 3.5.1.1); aspA (Arth_3976): Aspartate ammonia-lyase (EC 4.3.1.1); ansP (Arth_3977): L-asparagine permease.
- ansR-aspA. Site: ACCTGTTGGACAGCT at 4 (score 5.1). Genes: ansR (Arth_3543): L-asparagine operon repressor, GntR family; aspA (Arth_3544): Aspartate ammonia-lyase (EC 4.3.1.1).

Biological process: Aspartate utilization; Asparagine degradation
Regulator family: GntR/Others
Regulator locus tag: Arth_3974, Arth_3543
Regulog: AnsR - Micrococcineae
